One subsystem of OptFlux repository model iMF721, a genome-scale metabolic model of an organism that the file does not name: 3 reactions and 2 genes.
The model file names no subsystems; reactions are grouped by the subsystem or pathway that their identifiers have in BiGG, VMH, KEGG or MetaCyc, so a group may be only a fragment of its pathway.

1. Reduced azurin:oxygen oxidoreductase, EC 1.7.2.1
   H2O + NO + Oxidized azurin ⇌ 2 H+ + Nitrite + Reduced azurin  (cytosol)
   Genes: PSHAa1477

2. carbamate hydro-lyase, EC 4.2.1.104
   2 H+ + Carbamate ⇌ CO2 + NH3  (cytosol)
   Genes: none (spontaneous)

3. Carbonic acid hydro-lyase, EC 4.2.1.1
   H+ + H2CO3 ⇌ H2O + CO2  (cytosol)
   Genes: PSHAa2765

Subsystem: Nitrogen metabolism